L-homocysteine biosynthesis in Sulfolobus acidocaldarius (strain ATCC 33909 / DSM 639 / JCM 8929 / NBRC 15157 / NCIMB 11770)

Class: Amino-acid biosynthesis

Sub-pathway: L-homocysteine from S-adenosyl-L-homocysteine
Step 1 of 1: Adenosylhomocysteinase, gene ahcY (Saci_0646), UniProt Q4JAZ7, EC 3.13.2.1
  S-adenosyl-L-homocysteine + H2O = L-homocysteine + adenosine [RHEA:21708]
  Cofactors: NAD(+)
  Location: Cytoplasm
  Evidence for the pathway: by sequence model
